Inhibition, Deiodinase 1 leads to Decreased, Triiodothyronine (T3)
Key event relationship 1037, AOP-Wiki
Upstream event: Inhibition, Deiodinase 1
Downstream event: Decreased, Triiodothyronine (T3)

Taxa (evidence): zebrafish (low), fathead minnow (low), mammals (high), fish (high), Amphibia (moderate)
Life stages: All life stages (high)
Sex: Unspecific (moderate)

Part of:
- Deiodinase 1 inhibition leading to increased mortality via reduced posterior swim bladder inflation (AOP 157)
- Deiodinase 1 inhibition leading to increased mortality via reduced anterior swim bladder inflation (AOP 158)

Description:
The two major thyroid hormones are thyroxine (T4) and the more biologically active triiodothyronine (T3), both iodinated derivatives of tyrosine. Active and inactive THs are tightly regulated by enzymes called iodothyronine deiodinases (DIO). The activation occurs via outer ring deiodination (ORD), i.e. removing iodine from the outer, phenolic ring of T4 to form T3, while inactivation occurs via inner ring deiodination (IRD), i.e. removing iodine from the inner tyrosol ring of T4 or T3.
Three types of iodothyronine deiodinases (DIO1-3) have been described in vertebrates that activate or inactivate THs and are therefore important mediators of TH action. All deiodinases are integral membrane proteins of the thioredoxin superfamily that contain selenocysteine in their catalytic centre. Type I deiodinase is capable of converting T4 into T3, as well as to convert rT3 to the inactive thyroid hormone 3,3’ T2, through outer ring deiodination. rT3, rather than T4, is the preferred substrate for DIO1. furthermore, DIO1 has a very high Km (µM range, compared to nM range for DIO2) (Darras and Van Herck, 2012). Type II deiodinase (DIO2) is only capable of ORD activity with T4 as a preferred substrate (i.e., activation of T4 tot T3). DIO3 can inner ring deiodinate T4 and T3 to the inactive forms of THs, reverse T3, (rT3) and 3,3’-T2 respectively. (Darras and Van Herck, 2012)
Because of the high Km and preference for rT3 as a substrate, the importance of DIO1 in activating T4 to T3 in a physiological situation is likely limited.

Weight of evidence:
Inhibition of DIO1 activity is widely accepted to directly decrease T3 levels, since the conversion of T4 to T3 is inhibited. The importance of DIO1 inhibition in altering serum and/or tissue T3 levels depends on the relative role of different deiodinases in regulating serum versus tissue T3 levels and in negative feedback within the HPT axis. Both aspects appear to differ to some extent among vertebrate taxa.

Biological plausibility:
Inhibition of DIO1 activity is widely accepted to directly decrease T3 levels, since the conversion of T4 to T3 is inhibited.

Empirical evidence:
- In the study of Cavallin et al. (2017) fathead minnow larvae were exposed to iopanoic acid, a model iodothyronine deiodinase inhibitor that is assumed to inhibit all three deiodinase enzymes (DIO1,2,3) and pronounced decreases of whole-body T3 concentrations were observed.
- Stinckens et al. (2020) showed that iopanoic acid reduced whole-body T3 levels in zebrafish in 21 and 32 day old larvae that had been exposed starting from fertilization.
- Stinckens et al. (2018) showed that perfluorooctanoic acid (PFOA) is a DIO1 and DIO2 inhibitor, and Wang et al. (2020) showed that T3 levels were decreased in zebrafish exposed continuously until the age of 5 days 250 or 500 mg/L. They also showed a T4 decrease, which is unexpected upon exposure to a DIO inhibitor. This is possibly due to one or more additional thyroid hormone disruption mechanisms of PFOA.

Uncertainties and inconsistencies:
Since in fish early life stages THs are typically measured on a whole body level, it is currently uncertain whether T3 level changes occur at the serum and/or tissue level.
The importance of DIO1 inhibition in altering serum or tissue T3 levels depends on the relative role of different deiodinases in regulating serum versus tissue T3 levels and in negative feedback within the HPT axis. Both aspects appear to differ to some extent among vertebrate taxa, but the details are not understood yet.
Another uncertainty lies in the relative importance of the different T4 actvating iodothyronine deiodinases (DIO1, DIO2) in the conversion of T4 to T3. It has been previously suggested that DIO2 is the major contributor to TH activation in developing zebrafish embryos (Darras et al., 2015; Walpita et al., 2010). It has been shown that a morpholino knockdown targeting DIO1 mRNA alone did not affect embryonic development in zebrafish, while knockdown of DIO2 delayed progression of otic vesicle length, head-trunk angle and pigmentation index (Houbrechts et al., 2016; Walpita et al., 2010, 2009). DIO1 inhibition may only become essential in hypothyroidal circumstances, for example when DIO2 is inhibited or in case of iodine deficiency, in zebrafish (Walpita et al., 2010) and mice (Galton et al., 2009; Schneider et al., 2006).
In the study of Cavallin et al. (2017) fathead minnow larvae were exposed to IOP, a model iodothyronine deiodinase inhibitor that is assumed to inhibit all three deiodinase enzymes (DIO1,2,3). Transcriptional analysis showed that especially DIO2, but also DIO3 mRNA levels (in some treatments), were increased in 10 to 21 day old larvae exposed to IOP as of the age of 6 days. This suggests that IOP effectively inhibited DIO2 and DIO3 in the larvae and that mRNA levels increased as a compensatory response. The authors also observed pronounced decreases of whole body T3 concentrations and increases of whole body T4 concentrations. It is not clear whether inhibition of DIO1 also played a role in the decrease of T3 levels.

Quantitative understanding:
Since in fish enzyme activity and thyroid hormone levels are rarely measured in the same study, quantitative understanding of this linkage is limited.

Feedback loops:
Thyroid hormone levels are regulated via negative feedback, in part via regulation of the expression of all three DIO isoforms in response to deviating TH levels. This feedback mechanism influences this KER. Additionally, deiodinases regulate the activity of thyroid hormones, not only in serum and target organs, but also in the thyroid gland. On top of that, deiodinases themselves are mediators of the negative feedback system that results in increased TSH levels when the levels of T4 (and also T3) in serum are low (Schneider et al., 2001), resulting in an even more complicated impact on this KER. Increased TSH levels then stimulate increased T4 release from the thyroid gland, resulting in a compensatory increase of serum T4 levels. In DIO2 knockout mice it seemed that the negative feedback system was blocked resulting in increased levels of T4 and TSH and in normal rather than decreased T3 levels compared to WT. By inhibiting DIO1 using a PTU exposure, Schneider et al. (2001) showed that DIO2 played a role in the increased TSH levels in response to T3 or T4 injection in mice.

Taxonomic applicability:
Taxonomic: Deiodinases are important for the activation of T4 to T3 across vertebrates. Therefore, this KER is plausibly applicable across vertebrates. There appear to be differences among vertebrate classes relative to the role of the different deiodinase isoforms in regulating thyroid hormone levels. It is generally assumed that deiodinase 1 in liver is the main supplier of T3 to circulation in mammals (Leonard et al., 1986), and the same appears to be true for birds (Freeman et al., 1991), while DIO2 is assumed to regulate intracellular concentrations of T3. In contrast to the general assumptions however, Maia et al. (2005) determined that in a normal physiological situation in humans the contribution of DIO2 to plasma T3 levels is twice that of DIO1. By contrast, DIO1 function in teleostean and amphibian T3 plasma regulation is less clear (Finnson et al. 1999, Kuiper et al. 2006). The presence of DIO1 in the liver of teleosts has been a controversial issue, and both the high level of DIO2 activity and its expression in the liver of teleosts are unique among vertebrates (Orozco and Valverde, 2005). These differences make it difficult to exactly evaluate the importance of DIO1 in regulating serum/tissue T3 levels across vertebrates. Mol et al. (1998) concluded that deiodinases in teleosts were more similar to mammalian deiodinases than had been generally accepted, based on the similarities in susceptibility to inhibition and the agreement of the Km values.
According to the evaluation of the empirical taxonomic domain of applicability (tDOA) of an adverse outcome pathway network for thyroid hormone system disruption (THSD) by Haigis et al., 2023, the level of confidence for a linkage between DIO1 inhibition and reduced thyroid hormone (TH) levels was considered high for mammals and fish (Butt et al., 2011, Cavallin et al., 2017, Da Silva et al., 2019, Darras, 2021, Darras and Van Herck, 2012, Finnson et al., 1999, Galton et al., 2009, Gogoi and Kalita, 2020, Haselman et al., 2022, Hornung et al., 2018, Mol et al., 1998, Noyes et al., 2011, Olker et al., 2019, Orozco et al., 2003, Schneider et al., 2006, St. Germain, 1988, Stinckens et al., 2018, 2020, Walpita et al., 2010) and moderate for amphibians (Becker et al., 1997, Darras, 2021, Darras and Van Herck, 2012, Fini et al., 2007, Haselman et al., 2022, Kuiper et al., 2006). This was supported by structural protein conservation analysis by Lalone et al., 2018 and Haigis et al., 2023. Structural protein conservation of mammalian, fish, amphibian, reptilian and avian DIO1 was found compared to the human (Homo sapiens) protein target using the U.S. Environmental Protection Agency’s Sequence Alignment to Predict Across Species Susceptibility (SeqAPASS v6.0; seqapass.epa.gov/seqapass/) tool, while acknowledging the potential existence of interspecies differences in conservation. It should be mentioned that although the level of DIO1 conservation between chicken and the human reference was relatively high, SeqAPASS did not predict DIO1 conservation for birds in general. Furthermore, a known DIO1 inhibitor in mammals (6-Propylthiouracil) inhibited DIO1 in liver microsomes of certain reptilian and avian species (Darras, 2021, Darras and Van Herck, 2012, Fenton and Valverde-R, 2000, Hugenberger and Licht, 1999).
Life stage: Deiodinases are important for the activation of T4 to T3 across all life stages.
Sex: The KE is plausibly applicable to both sexes. Thyroid hormones are essential in both sexes and the components of the HPT-axis are identical in both sexes. There can however be sex-dependent differences in the sensitivity to the disruption of thyroid hormone levels and the magnitude of the response. In humans, females appear more susceptible to hypothyroidism compared to males when exposed to certain halogenated chemicals (Hernandez‐Mariano et al., 2017; Webster et al., 2014). In adult zebrafish, Liu et al. (2019) showed sex-dependent changes in thyroid hormone levels and mRNA expression of regulatory genes including corticotropin releasing hormone (crh), thyroid stimulating hormone (tsh) and deiodinase 2 after exposure to organophosphate flame retardants. The underlying mechanism of any sex-related differences remains unclear.

References:
Becker, K.B., Stephens, K.C., Davey, J.C., Schneider, M.J., and Galton, V.A. (1997). The type 2 and type 3 iodothyronine deiodinases play important roles in coordinating development in Rana catesbeiana tadpoles. Endocrinology 138, 2989–2997.
Butt, C.M., Wang, D., and Stapleton, H.M. (2011). Halogenated phenolic contaminants inhibit the in vitro activity of the thyroid-regulating deiodinases in human liver. Toxicol. Sci. 124, 339–347.
Cavallin, J.E., Ankley, G.T., Blackwell, B.R., Blanksma, C.A., Fay, K.A., Jensen, K.M., Kahl, M.D., Knapen, D., Kosian, P.A., Poole, S.T., Randolph, E.C., Schroeder, A.L., Vergauwen, L., Villeneuve, D.L., 2017. Impaired swim bladder inflation in early life stage fathead minnows exposed to a deiodinase inhibitor, iopanoic acid. Environmental Toxicology and Chemistry 36, 2942-2952.
Da Silva, M.M., Goncalves, C.F.L., Miranda-Alves, L., Fortunato, R.S., Carvalho, D.P., and Ferreira, A.C.F. (2019). Inhibition of type 1 iodothyronine deiodinase by bisphenol A. Horm. Metab. Res. 51, 671–677.
Darras, V.M. (2021). Deiodinases: How nonmammalian research helped shape our present view. Endocrinology 162.
Darras, V.M., Van Herck, S.L.J., 2012. Iodothyronine deiodinase structure and function: from ascidians to humans. Journal of Endocrinology 215, 189-206.
Fenton, B., and Valverde-R, C. (2000). Hepatic outer-ring deiodinase in a Mexican endemic lizard (Sceloporus grammicus). Gen. Comp. Endocrinol. 117, 77–88.
Fini, J.B., Le Mevel, S., Turque, N., Palmier, K., Zalko, D., Cravedi, J.P., and Demeneix, B.A. (2007). An in vivo multiwell-based fluorescent screen for monitoring vertebrate thyroid hormone disruption. Environ. Sci. Technol. 41, 5908–5914.
Finnson, K.W., McLeese, J.M., Eales, J.G., 1999. Deiodination and deconjugation of thyroid hormone conjugates and type I deiodination in liver of rainbow trout, Oncorhynchus mykiss. General and Comparative Endocrinology 115, 387-397.
Galton, V.A., Schneider, M.J., Clark, A.S., and St. Germain, D.L. (2009). Life without thyroxine to 3,5,30-triiodothyronine conversion: Studies in mice devoid of the 50-deiodinases. Endocrinology 150, 2957–2963.
Gogoi, P., and Kalita, J.C. (2020). Effects of butylparaben exposure on thyroid peroxidase (TPO) and type 1 iodothyronine deiodinase (D1) in female Wistar rats. Toxicology 443, 152562.
Haigis A-C., Vergauwen L., LaLone C.A., Villeneuve D.L., O'Brien J.M., Knapen D. (2023). Cross-species applicability of an adverse outcome pathway network for thyroid hormone system disruption. Toxicol Sci. 195, 1-27.
Haselman, J.T., Olker, J.H., Kosian, P.A., Korte, J.J., Denny, J.S., Tietge, J.E., Hornung, M.W., and Degitz, S.J. (2022). Characterization of the mechanistic linkages between iodothyronine deiodinase inhibition and impaired Thyroid-Mediated growth and development in Xenopus laevis sing iopanoic acid. Toxicol. Sci. 187, 139–149.
Hernandez-Mariano J.A., Torres-Sanchez L, Bassol-Mayagoitia S, Escamilla-Nunez M, Cebrian M.E., Villeda-Gutierrez E.A., Lopez-Rodriguez G, Felix-Arellano E.E., Blanco-Munoz J. 2017. Effect of exposure to p,p '-dde during the first half of pregnancy in the maternal thyroid profile of female residents in a mexican floriculture area. Environmental Research. 156:597-604.
Hornung, M.W., Korte, J.J., Olker, J.H., Denny, J.S., Knutsen, C., Hartig, P.C., Cardon, M.C., and Degitz, S.J. (2018). Screening the toxcast phase 1 chemical library for inhibition of deiodinase type 1 activity. Toxicol. Sci. 162, 570–581.
Hugenberger, J.L., and Licht, P. (1999). Characterization of thyroid hormone 50-monodeiodinase activity in the turtle (Trachemys scripta). Gen. Compar. Endocrinol. 113, 343–359.
Kuiper, G., Klootwijk, W., Dubois, G.M., Destree, O., Darras, V.M., Van der Geyten, S., Demeneix, B., Visser, T.J., 2006. Characterization of recombinant Xenopus laevis type I iodothyronine deiodinase: substitution of a proline residue in the catalytic center by serine (Pro132Ser) restores sensitivity to 6-propyl-2-thiouracil. Endocrinology 147, 3519-3529.
Lalone, C.A., Villeneuve, D.L., Doering, J.A., Blackwell, B.R., Transue, T.R., Simmons, C.W., Swintek, J., Degitz, S.J., Williams, A.J., and Ankley, G.T. (2018). Evidence for cross species extrapolation of mammalian-based high-throughput screening assay results. Environ. Sci. Technol. 52, 13960–13971.
Liu X.S., Cai Y, Wang Y, Xu S.H., Ji K, Choi K. 2019. Effects of tris(1,3-dichloro-2-propyl) phosphate (tdcpp) and triphenyl phosphate (tpp) on sex-dependent alterations of thyroid hormones in adult zebrafish. Ecotoxicology and Environmental Safety. 170:25-32.
Mol, K.A., Van der Geyten, S., Burel, C., Kuhn, E.R., Boujard, T., Darras, V.M., 1998. Comparative study of iodothyronine outer ring and inner ring deiodinase activities in five teleostean fishes. Fish Physiology and Biochemistry 18, 253-266.
Noyes, P.D., Hinton, D.E., and Stapleton, H.M. (2011). Accumulation and debromination of decabromodiphenyl ether (BDE-209) in juvenile fathead minnows (Pimephales promelas) induces thyroid disruption and liver alterations. Toxicol. Sci. 122, 265–274.
Olker, J.H., Korte, J.J., Denny, J.S., Hartig, P.C., Cardon, M.C., Knutsen, C.N., Kent, P.M., Christensen, J.P., Degitz, S.J., and Hornung, M.W. (2019). Screening the ToxCast phase 1, phase 2, and e1k chemical libraries for inhibitors of iodothyronine deiodinases. Toxicol. Sci. 168, 430–442.
Orozco, A., Villalobos, P., Jeziorski, M. C., and Valverde-R, C. (2003). The liver of Fundulus heteroclitus expresses deiodinase type 1 mRNA. Gen. Comp. Endocrinol. 130, 84–91.
Schneider, M..J., Fiering, S.N., Pallud, S.E., Parlow, A.F., St Germain, D.L., Galton, V.A., 2001. Targeted disruption of the type 2 selenodeiodinase gene (D102) results in a phenotype of pituitary resistance to T-4. Molecular Endocrinology 15, 2137-2148.
Schneider, M.J., Fiering, S.N., Thai, B., Wu, S.Y., St. Germain, E., Parlow, A.F., St. Germain, D.L., and Galton, V.A. (2006). Targeted disruption of the type 1 selenodeiodinase gene (DIO1) results in marked changes in thyroid hormone economy in mice. Endocrinology 147, 580–589.
St. Germain, D.L. (1988). Dual mechanisms of regulation of type I iodothyronine 50-deiodinase in the rat kidney, liver, and thyroid gland. Implications for the treatment of hyperthyroidism with radiographic contrast agents. J. Clin. Invest. 81, 1476–1484.
Stinckens, E., Vergauwen, L., Ankley, G.T., Blust, R., Darras, V.M., Villeneuve, D.L., Witters, H., Volz, D.C., Knapen, D., 2018. An AOP-based alternative testing strategy to predict the impact of thyroid hormone disruption on swim bladder inflation in zebrafish. Aquatic Toxicology 200, 1-12.
Stinckens, E., Vergauwen, L., Blackwell, B.R., Anldey, G.T., Villeneuve, D.L., Knapen, D., 2020. Effect of Thyroperoxidase and Deiodinase Inhibition on Anterior Swim Bladder Inflation in the Zebrafish. Environmental Science & Technology 54, 6213-6223.
Walpita, C.N., Crawford, A.D., and Darras, V.M. (2010). Combined antisense knockdown of type 1 and type 2 iodothyronine deiodinases disrupts embryonic development in zebrafish (Danio rerio). Gen. Comp. Endocrinol. 166, 134–141.
Wang, J.X., Shi, G.H., Yao, J.Z., Sheng, N., Cui, R.N., Su, Z.B., Guo, Y., Dai, J.Y., 2020. Perfluoropolyether carboxylic acids (novel alternatives to PFOA) impair zebrafish posterior swim bladder development via thyroid hormone disruption. Environment International 134.
Webster G.M., Venners S.A., Mattman A, Martin J.W. 2014. Associations between perfluoroalkyl acids (pfass) and maternal thyroid hormones in early pregnancy: A population-based cohort study. Environmental Research. 133:338-347.